Organism: Lactococcus lactis subsp. cremoris (Streptococcus cremoris)

Sub-pathway: (S)-lactate from pyruvate
Step 1 of 1: L-lactate dehydrogenase 1, gene ldh1, UniProt P04034, EC 1.1.1.27
  (S)-lactate + NAD(+) = pyruvate + NADH + H(+) [RHEA:23444]
  Regulation: Allosterically activated by fructose 1,6-bisphosphate (FBP).
  Location: Cytoplasm
  Function: Catalyzes the conversion of lactate to pyruvate.
  Evidence for the pathway: by sequence model
Step 1 of 1: L-lactate dehydrogenase 2, gene ldh2, UniProt P0C2T6, EC 1.1.1.27
  (S)-lactate + NAD(+) = pyruvate + NADH + H(+) [RHEA:23444]
  Regulation: Allosterically activated by fructose 1,6-bisphosphate (FBP).
  Location: Cytoplasm
  Evidence for the pathway: by sequence model

Pathway: pyruvate fermentation to lactate (fermentation) in Lactococcus lactis subsp. cremoris (Streptococcus cremoris).
